MNXR191286: reaction in the MetaNetX namespace

Reaction: 3-Hexaprenyl-4-hydroxybenzoate (MNXM1371537) + O2 (MNXM735438) = 3,4-dihydroxy-5-(all-trans-hexaprenyl)benzoate (MNXM2783) + H2O (WATER)
Not balanced or not checked.
Compounds:
- 3-Hexaprenyl-4-hydroxybenzoate (MNXM1371537; keggC:C13425), C37H54O3, charge 0, SMILES CC(C)=CCC/C(C)=C/CC/C(C)=C/CC/C(C)=C/CC/C(C)=C/CC/C(C)=C/CC1=C(O)C=CC(C(=O)O)=C1
- O2 (MNXM735438; chebi:15379), O2, charge 0, SMILES O=O
- 3,4-dihydroxy-5-(all-trans-hexaprenyl)benzoate (MNXM2783; chebi:58373), C37H53O4, charge -1, SMILES CC(C)=CCC/C(C)=C/CC/C(C)=C/CC/C(C)=C/CC/C(C)=C/CC/C(C)=C/CC1=CC(C(=O)[O-])=CC(O)=C1O
- H2O (WATER; mnx:WATER), H2O, charge 0, SMILES [H]O[H]
EC numbers: 1.14.13.-

The same reaction in each source database:
- KEGG R06865: 3-Hexaprenyl-4-hydroxybenzoate + Oxygen <=> 3-Hexaprenyl-4,5-dihydroxybenzoate + H2O
